Capillarin
KEGG compound C16926

[Properties]
  Formula: C13H10O2
  Exact mass: 198.0681
  Mol weight: 198.22

[Cross-references]
  CAS: 3570-28-3
  PubChem: 96023418
  KNApSAcK: C00000330
  NIKKAJI: J39.012G
